Ortholog: photosystem II cytochrome b559 subunit alpha
KEGG ortholog K02707
Symbol: psbE

Pathways
* Photosynthesis (map00195)
* Metabolic pathways (map01100)

Modules
* Photosystem II (M00161)

Functional classification
* KEGG Orthology (KO) > Brite Hierarchies > Protein families: metabolism > Photosynthesis proteins
* Photosynthesis proteins > Photosystem and electron transport system > Photosystem II (P680 chlorophyll a) [OT] > Main subunits

Genes in model organisms
* Arabidopsis thaliana (thale cress): psbE
* Oryza sativa japonica (Japanese rice): psbE
* Synechocystis sp. PCC 6803: psbE
